RHEA:52900: Ni-sirohydrochlorin a,c-diamide reductive cyclase

Enzyme classification: EC 6.3.3.7, Ni-sirohydrochlorin a,c-diamide reductive cyclase
Equation: Ni-sirohydrochlorin a,c-diamide + 3 AH2 + ATP + H2O = 15,17(3)-seco-F430-17(3)-acid + 3 A + ADP + phosphate
Left side:
- Ni-sirohydrochlorin a,c-diamide [nickel-sirohydrochlorin a,c-diamide(6−)]: CHEBI:136887; formula C42H40N6NiO14, charge -6; SMILES C[C@@]1(CC(N)=O)C2=CC3=[N+]4C(=Cc5c(CC(=O)[O-])c(CCC(=O)[O-])c6n5[Ni-2]45N2C(=CC2=[N+]5C(=C6)C(CCC(=O)[O-])=C2CC(=O)[O-])[C@H]1CCC(=O)[O-])[C@@](C)(CC(N)=O)[C@@H]3CCC(=O)[O-]
- ATP [ATP(4−)]: CHEBI:30616; formula C10H12N5O13P3, charge -4; SMILES Nc1ncnc2c1ncn2[C@@H]1O[C@H](COP(=O)([O-])OP(=O)([O-])OP(=O)([O-])[O-])[C@@H](O)[C@H]1O
- H2O [water]: CHEBI:15377; formula H2O, charge 0; SMILES O
- 3 x AH2 [hydrogen donor]: CHEBI:17499; formula H2R, charge 0; SMILES [H]*[H]
Right side:
- 15,17(3)-seco-F430-17(3)-acid [15,173-seco-F430-173-acid(5−)]: CHEBI:136888; formula C42H47N6NiO14, charge -5; SMILES C[C@@]12CC(=O)N[C@@]13C[C@H]1[C@@H](CCC(=O)[O-])[C@](C)(CC(N)=O)C4=[N+]1[Ni-2]15N6C(=CC7=[N+]1[C@H](C4)[C@@H](CC(=O)[O-])[C@@H]7CCC(=O)[O-])[C@@H](CCC(=O)[O-])[C@H](CC(=O)[O-])C6=CC(=[N+]35)[C@H]2CCC(=O)[O-]
- ADP [ADP(3−)]: CHEBI:456216; formula C10H12N5O10P2, charge -3; SMILES Nc1ncnc2c1ncn2[C@@H]1O[C@H](COP(=O)([O-])OP(=O)([O-])[O-])[C@@H](O)[C@H]1O
- phosphate [hydrogenphosphate]: CHEBI:43474; formula HO4P, charge -2; SMILES O=P([O-])([O-])O
- 3 x A [hydrogen acceptor]: CHEBI:13193; formula R, charge 0; SMILES *
Reaction SMILES (left to right): C[C@@]1(CC(N)=O)C2=CC3=C(CC(=O)[O-])C(CCC(=O)[O-])=C4/C=C5/C(CCC(=O)[O-])=C(CC(=O)[O-])C6=[N+]5[Ni-2]5(N34)N3/C(=C\6)[C@@H](CCC(=O)[O-])[C@](C)(CC(N)=O)/C3=C/C(=[N+]25)[C@H]1CCC(=O)[O-].[H]*[H].[H]*[H].[H]*[H].NC1=NC=NC2=C1N=CN2[C@@H]1O[C@H](COP(=O)([O-])OP(=O)([O-])OP(=O)([O-])[O-])[C@@H](O)[C@H]1O.[H]O[H]>>C[C@@]12CC(=O)N[C@@]13C[C@H]1[C@@H](CCC(=O)[O-])[C@](C)(CC(N)=O)C4=[N+]1[Ni-2]15N6/C(=C\C7=[N+]1[C@H](C4)[C@@H](CC(=O)[O-])[C@@H]7CCC(=O)[O-])[C@@H](CCC(=O)[O-])[C@H](CC(=O)[O-])/C6=C/C(=[N+]35)[C@H]2CCC(=O)[O-].*.*.*.NC1=NC=NC2=C1N=CN2[C@@H]1O[C@H](COP(=O)([O-])OP(=O)([O-])[O-])[C@@H](O)[C@H]1O.O=P([O-])([O-])O
Status: approved, chemically balanced.
Cross-references: MetaCyc RXN-8061; KEGG R11628

Enzymes curated in Swiss-Prot (6 proteins, 4 organisms):
- Methanosarcina acetivorans (strain ATCC 35395 / DSM 2834 / JCM 12185 / C2A): cfbD, Ni-sirohydrochlorin a,c-diamide reductive cyclase complex, component CfbD (Q8TJZ8; experimental; PMID:27846569); cfbC, Ni-sirohydrochlorin a,c-diamide reductive cyclase complex, component CfbC (Q8TJZ9; experimental; PMID:27846569)
- Methanosarcina barkeri (strain Fusaro / DSM 804): cfbC, Ni-sirohydrochlorin a,c-diamide reductive cyclase complex, component CfbC (Q46FL1; experimental; PMID:28225763); cfbD, Ni-sirohydrochlorin a,c-diamide reductive cyclase complex, component CfbD (Q46FL2; experimental; PMID:28225763)
- Methanocaldococcus jannaschii (strain ATCC 43067 / DSM 2661 / JAL-1 / JCM 10045 / NBRC 100440) (Methanococcus jannaschii): cfbD, Ni-sirohydrochlorin a,c-diamide reductive cyclase complex, component CfbD (Q58818; by similarity)
- Methanothermobacter thermautotrophicus (strain ATCC 29096 / DSM 1053 / JCM 10044 / NBRC 100330 / Delta H) (Methanobacterium thermoautotrophicum): cfbD, Ni-sirohydrochlorin a,c-diamide reductive cyclase complex, component CfbD (O27566; by similarity)

Literature: PMID:3691535, PMID:27846569
